L-leucine biosynthesis in Renibacterium salmoninarum (strain ATCC 33209 / DSM 20767 / JCM 11484 / NBRC 15589 / NCIMB 2235)

Class: Amino-acid biosynthesis

Sub-pathway: L-leucine from 3-methyl-2-oxobutanoate
Step 1 of 4: 2-isopropylmalate synthase, gene leuA (RSal33209_1593), UniProt A9WML8, EC 2.3.3.13
  3-methyl-2-oxobutanoate + acetyl-CoA + H2O = (2S)-2-isopropylmalate + CoA + H(+) [RHEA:21524]
  Cofactors: Mg(2+)
  Location: Cytoplasm
  Function: Catalyzes the condensation of the acetyl group of acetyl-CoA with 3-methyl-2-oxobutanoate (2-ketoisovalerate) to form 3-carboxy-3-hydroxy-4-methylpentanoate (2-isopropylmalate).
  Evidence for the pathway: by sequence model
